MNXR184968: reaction in the MetaNetX namespace

Reaction: (5Z,8Z,11Z,14Z)-eicosatetraenoate (MNXM1107770) + Reduced flavin (MNXM728242) + O2 (MNXM735438) = Flavin (MNXM729101) + 20-hydroxy-(5Z,8Z,11Z,14Z)-eicosatetraenoate (MNXM732711) + H2O (WATER)
Not balanced or not checked.
Compounds:
- (5Z,8Z,11Z,14Z)-eicosatetraenoate (MNXM1107770; chebi:32395), C20H31O2, charge -1, SMILES CCCCC/C=C\C/C=C\C/C=C\C/C=C\CCCC(=O)[O-]
- Reduced flavin (MNXM728242; seedM:cpd21035), C12H11N4O2*, charge 0, SMILES [*]N1C2=CC(C)=C(C)C=C2NC2C(=O)NC(=O)N=C21
- O2 (MNXM735438; chebi:15379), O2, charge 0, SMILES O=O
- Flavin (MNXM729101; seedM:cpd11630), C12H9N4O2*, charge 0, SMILES [*]N1C2=CC(C)=C(C)C=C2N=C2C(=O)NC(=O)N=C21
- 20-hydroxy-(5Z,8Z,11Z,14Z)-eicosatetraenoate (MNXM732711; chebi:76624), C20H31O3, charge -1, SMILES O=C([O-])CCC/C=C\C/C=C\C/C=C\C/C=C\CCCCCO
- H2O (WATER; mnx:WATER), H2O, charge 0, SMILES [H]O[H]

The same reaction in each source database:
- ModelSEED rxn43106: O2 + Arachidonate + Reduced flavin = H2O + H+ + 20-HETE + Flavin
